Ligand: RS-17053
Type: synthetic organic

Targets:
1. α1A-adrenoceptor [ADRA1A] (antagonist, selective; pKi 8.3-9.3; human; PMID 9249248, 9490024, 10334511, 8632751, 32608144)
2. α1D-adrenoceptor [ADRA1D] (antagonist; pKi 6.8-7.8; human; PMID 9249248, 32608144)